Class: protein

Ligands:
Approved drug: omaveloxolone (activator, activation; human; PMID 31118567, 36708320)
ML385 (inhibitor, binding; human; PMID 27552339)

Target: nuclear factor, erythroid 2 like 2
Family: Basic leucine zipper domain TFs
Genes: human NFE2L2; mouse Nfe2l2; rat Nfe2l2